Compound: Benzoyltropein
KEGG compound C11381
Also called: Benzoyltropine

Properties:
  Formula: C15H19NO2
  Exact mass: 245.1416
  Mol weight: 245.32

Cross-references:
  CAS: 19145-60-9
  PubChem: 13555
  KNApSAcK: C00025552
  NIKKAJI: J6.360F
